Carmine
organism not stated, Comparative Toxicogenomics Database, MeSH D002329

Carmine results in increased activity of protein:
- HABP2 (PMID 22687987)
